TL8-506
Mus musculus, Comparative Toxicogenomics Database, MeSH C000723777

TL8-506 results in increased expression of mRNA:
- Il22 (PMID 35295139)

Interactions in context:
- AHR protein affects the reaction [Tetrachlorodibenzodioxin promotes the reaction [TL8-506 results in increased expression of IL22 mRNA]] (PMID 35295139)
- RELB protein affects the reaction [Tetrachlorodibenzodioxin promotes the reaction [TL8-506 results in increased expression of IL22 mRNA]] (PMID 35295139)
- Tetrachlorodibenzodioxin promotes the reaction [TL8-506 results in increased expression of IL22 mRNA] (PMID 35295139)
